1-Methyl-D-galactopyranoside (cpd24416) in ModelSEED biochemistry

formula C7H14O6, charge 0, mass 194.0; SMILES CO[C@H]1O[C@H](CO)[C@H](O)[C@H](O)[C@H]1O; InChIKey HOVAGTYPODGVJG-PZRMXXKTSA-N

Synonyms: 1-O-methyl-alpha-D-galactopyranose; a-methyl-D-galactoside; alpha-methyl-D-galactopyranoside; alpha-methyl-D-galactoside; alpha-methylgalactoside; methyl-alpha-D-galactopyranoside; methyl-alpha-D-galactoside

MetaCyc CPD-3565

Formed in:
- H+ [outside] + 1-Methyl-D-galactopyranoside [outside] <=> H+ [inside] + 1-Methyl-D-galactopyranoside [inside] (rxn42811)